Pathway figure: Jasmonate (JA) pathway including the major molecular players involved in biosynthesis, signaling, and catabolism
Paper: Jasmonates and Plant Salt Stress: Molecular Players, Physiological Effects, and Improving Tolerance by Using Genome-Associated Tools. Celia Delgado, et al. Int J Mol Sci. 2021 Mar;22(6):3082. PMC8002660, F1

Caption: Overview of the jasmonate (JA) pathway including the major molecular players involved in biosynthesis, signaling, and catabolism. Black, blue, and green fonts show the main metabolites, enzymes, and proteins, respectively, for each section of the pathway. Scheme made based on [,,]. For more details, see the text.
